# (Gal)3 (GalNAc)1 (GlcNAc)5 (Man)3 (Neu5Ac)2
KEGG glycan G06089

Properties:
- Mass: 2792.6
- Composition: (Gal)3 (GalNAc)1 (GlcNAc)5 (Man)3 (Neu5Ac)2

Cross-references:
- CCSD
- GlyTouCan: G83540SE
- JCGGDB: JCGG-STR012163
